Organism: Homo sapiens

Regulation collected from pathway and interaction resources:
1. MYC (Myc proto-oncogene protein) activates [this gene product] [SPIKE; PMID 17093053]
2. AR (Androgen receptor) regulates transcription of [this gene product] [HTRIdb; PMID 20610535]
3. FOXP3 (Forkhead box protein P3) regulates transcription of [this gene product] [HTRIdb; PMID 20554955]
4. MYC (Myc proto-oncogene protein) regulates transcription of [this gene product] [ENCODE-proximal, HTRIdb; PMID 18414489]
5. TP73 (Tumor protein p73) regulates transcription of [this gene product] [HTRIdb; PMID 21245298]
6. hsa-miR-127-5p targets the mRNA of [this gene product] [miRTarBase; PMID 33982667]
7. Binding partners, no direction known: CLTCL1 [HPRD, Lit-BM-17; PMID 15133132]; FANCA [HPRD, Lit-BM-17, SPIKE; PMID 10600472, 16189514]; ITSN1 [HPRD, SPIKE; PMID 16169070]; MIB1 [DOMINO, HPRD, SPIKE; PMID 16857196]; SNX1 [HINT, IntAct; PMID 23085988, 33961781, 35271311, 37322239]

Intercellular roles and location: intracellular, plasma membrane
NetPath pathways: Epidermal growth factor receptor (EGFR)

Target: SNX5
Identifier: Q9Y5X3
Protein name: Sorting nexin-5